Pathway: lipoprotein biosynthesis (diacylglyceryl transfer)
Organism: Escherichia fergusonii (strain ATCC 35469 / DSM 13698 / CCUG 18766 / IAM 14443 / JCM 21226 / LMG 7866 / NBRC 102419 / NCTC 12128 / CDC 0568-73)

Class: Protein modification

Member: Phosphatidylglycerol--prolipoprotein diacylglyceryl transferase, gene lgt (EFER_2761), UniProt B7LNI3, EC 2.5.1.145
  L-cysteinyl-[prolipoprotein] + a 1,2-diacyl-sn-glycero-3-phospho-(1'-sn-glycerol) = an S-1,2-diacyl-sn-glyceryl-L-cysteinyl-[prolipoprotein] + sn-glycerol 1-phosphate + H(+) [RHEA:56712]
  Location: Cell inner membrane; Multi-pass membrane protein
  Evidence for the pathway: by sequence model
